MNXR143142: Glycogen synthase (ggn -> glygn1)

Reaction: 3 UDP (MNXM1102128) + Glycogen, structure 1 (glycogenin-11[1,4-Glc]) (MNXM11714) = 3 UDP-alpha-D-glucose (MNXM1364019) + Primed glycogenin (glycogenin-8[1,4-Glc]) (MNXM727759)
Not balanced or not checked.
Compounds:
- UDP (MNXM1102128; chebi:58223), C9H11N2O12P2, charge -3, SMILES O=C1C=CN([C@@H]2O[C@H](COP(=O)([O-])OP(=O)([O-])[O-])[C@@H](O)[C@H]2O)C(=O)N1
- Glycogen, structure 1 (glycogenin-11[1,4-Glc]) (MNXM11714; biggM:glygn1)
- UDP-alpha-D-glucose (MNXM1364019; chebi:58885), C15H22N2O17P2, charge -2, SMILES O=C1C=CN([C@@H]2O[C@H](COP(=O)([O-])OP(=O)([O-])O[C@H]3O[C@H](CO)[C@@H](O)[C@H](O)[C@H]3O)[C@@H](O)[C@H]2O)C(=O)N1
- Primed glycogenin (glycogenin-8[1,4-Glc]) (MNXM727759; biggM:ggn), C6H11O5, charge 0, SMILES OC[C@H]1O[CH][C@H](O)[C@@H](O)[C@@H]1O

The same reaction in each source database:
- BiGG GLGNS1 (Glycogen synthase (ggn -> glygn1)): 3 H+ + 3 UDP C9H11N2O12P2 + Glycogen, structure 1 (glycogenin-11[1,4-Glc]) = 3 UDPglucose + Primed glycogenin (glycogenin-8[1,4-Glc])
